Pathway figure: Proposed model of the regulatory functions of cytokinin (CK) signaling pathway in plant drought adaptation
Paper: Role and Regulation of Cytokinins in Plant Response to Drought Stress. Nguyen Ngoc Hai, et al. Plants (Basel). 2020 Apr;9(4):422. PMC7238249, Figure 2
Automatic matches of the figure's words to Homo sapiens gene names (unchecked): TRIT1, AK3, IL5, ARRB1

Caption: Proposed model of the regulatory functions of cytokinin (CK) signaling pathway in plant drought adaptation. Information for this pathway was suggested from previous studies [,]. Numbers represent regulation processes that were found in Arabidopsis (1-9) and apple (10-15). Dashed lines indicate proposed processes that have not been experimentally validated. Arrowheads represent activation, and perpendicular bars indicate inhibition. CK signaling in drought stress response induced by abscisic acid (ABA) can be divided into two unique mechanisms at the cellular level. One is the indirect regulation by ABA-responsive transcription factors [MYC (myeloblastosis) and DREB (dehydration-responsive element binding)] via the CK metabolic gene family members IPTs and CKXs, to initiate the reduction of endogenous CK levels in plant. In the other mechanism, the inhibition of CK action can be induced by ABA-responsive component SnRK2, which directly phosphorylates type-A RR5 (ARR5), a negative regulator of CK signaling. As a result, expression of stress-responsive genes is regulated to confer modifications in physiological and biochemical activities in mediating plant responses to drought conditions.
